Prostaglandin H2
Rattus norvegicus, Comparative Toxicogenomics Database, MeSH D044262

Interactions in context:
- PTGDS protein results in increased metabolism of Prostaglandin H2 (PMID 22043816)
